Organism: Homo sapiens
Location: Cell membrane; Single-pass type I membrane protein
General function: Involved in calcium ion binding
Specific function: Potential calcium-dependent cell-adhesion protein. May be involved in the establishment and maintenance of specific neuronal connections in the brain
Domains: Cadherin (PF00028), Cadherin_2 (PF08266)

## Associated metabolites
Calcium

## Gene Ontology
Component: cell part; membrane; plasma membrane
Function: ion binding; cation binding; metal ion binding; binding; calcium ion binding
Process: cellular process; cell adhesion; cell-cell adhesion; homophilic cell adhesion

## References
PMID 15489334, PMID 16959974, PMID 10380929, PMID 11322959

Protein: Protocadherin beta-15 (gene PCDHB15, UniProt Q9Y5E8, HMDBP07905, locus 5q31); also called PCDH-beta-15